(2S)-2-hydroxy-3-oxopropane 1-sulfonate (cpd31569) in ModelSEED biochemistry

formula C3H5O5S, charge -1, mass 153.129; SMILES O=C[C@H](O)CS(=O)(=O)[O-]; InChIKey GVEIZEMJOBQMCQ-VKHMYHEASA-M

Synonyms: (2S)-3-sulfolactaldehyde; (2S)-2-hydroxy-3-oxopropane-1-sulfonate; (2S)-3-sulfolactaldehyde(1-); L-3-sulfolactaldehyde

MetaCyc CPD-18718; ChEBI 90109

Formed in:
- 2-dehydro-3,6-dideoxy-6-sulfo-D-gluconate <=> Pyruvate + (2S)-2-hydroxy-3-oxopropane 1-sulfonate (rxn40610, EC 4.1.2.58)
- 6-deoxy-6-sulfo-D-fructose 1-phosphate <=> Glycerone-phosphate + (2S)-2-hydroxy-3-oxopropane 1-sulfonate (rxn51192)
- Glyceraldehyde3-phosphate + 6-deoxy-6-sulfo-D-fructose <=> D-fructose-6-phosphate + (2S)-2-hydroxy-3-oxopropane 1-sulfonate (rxn56150)
- D-Erythrose4-phosphate + 6-deoxy-6-sulfo-D-fructose <=> Sedoheptulose7-phosphate + (2S)-2-hydroxy-3-oxopropane 1-sulfonate (rxn56199)
- Glyceraldehyde3-phosphate + 6-deoxy-6-sulfo-D-fructose <=> beta-D-Fructose 6-phosphate + (2S)-2-hydroxy-3-oxopropane 1-sulfonate (rxn57220)
- NAD + (S)-2,3-dihydroxypropane-1-sulfonate <=> NADH + H+ + (2S)-2-hydroxy-3-oxopropane 1-sulfonate (rxn59394)
Consumed in:
- H2O + NAD-P-OR-NOP + (2S)-2-hydroxy-3-oxopropane 1-sulfonate <=> 2 H+ + (S)-3-Sulfolactate + NADH-P-OR-NOP (rxn41653, EC 1.2.1.97)
- H2O + NADP + (2S)-2-hydroxy-3-oxopropane 1-sulfonate => NADPH + 2 H+ + (S)-3-Sulfolactate (rxn52531)
- H2O + NAD + (2S)-2-hydroxy-3-oxopropane 1-sulfonate => NADH + 2 H+ + (S)-3-Sulfolactate (rxn52532)